Visualisation of genes in the autophagy–lysosomal pathway of RPE cells following exposure to photoreceptor outer segments (POS)
Whole RNA-Seq Analysis Reveals Longitudinal Proteostasis Network Responses to Photoreceptor Outer Segment Trafficking and Degradation in RPE Cells. Rebecca D. Miller, et al. Cells. 2025 Aug;14(15). PMC12346425, F4

Visualisation of genes in the autophagy–lysosomal pathway of RPE cells following exposure to photoreceptor outer segments (POS). Cytoscape was used to map the autophagy–lysosomal network, where differentially expressed genes (DEGs) are colour-coded to highlight their relative extent of upregulation (red) or downregulation (blue) in sliding levels of intensity (see colour scale bar). Genes within the network but without any changes are indicated as white circles. (A) DEGs are shown at 4 h (B), 6 h (C), 24 h and (D) 48 h following synchronised internalisation of POS cargos

Text mining of the figure suggests these Homo sapiens genes: PTEN, INS, HRAS, PPP2CA, KRAS, MTOR, ATG13, UVRAG, STX17, BAD, PLN, ATG12, ATG7, MTMR3, ATG3, CTSL, CTSS, ULK2, RET, VMP1
